TCF7L2 (transcription factor 7 like 2)
Homo sapiens, CollecTRI

Content: signed transcription factor to target gene interactions collected from curated and text-mined resources

Activated targets (99):
- DKK1 (dickkopf Wnt signaling pathway inhibitor 1): TFactS; PMID 15592430, 15592505
- TERT (telomerase reverse transcriptase): NTNU curated; PMID 22854964
- MYH2 (myosin heavy chain 2): TFactS; PMID 18948405
- GATA3 (GATA binding protein 3): TRRUST (sign from the factor's usual mode); PMID 22951069
- RUNX2 (RUNX family transcription factor 2): ExTRI, NTNU curated (sign from the factor's usual mode); PMID 17684115
- WWC1 (WW and C2 domain containing 1): TRRUST (sign from the factor's usual mode); PMID 24072042
- ACVRL1 (activin A receptor like type 1): ExTRI, NTNU curated, TRRUST; PMID 20803090
- ZEB1 (zinc finger E-box binding homeobox 1): NTNU curated, Pavlidis2021; PMID 22080605
- KRT1 (keratin 1): TFactS; PMID 12200448
- STAT3 (signal transducer and activator of transcription 3): NTNU curated, Pavlidis2021, TFactS, TRRUST; PMID 18602747
- UBE2B (ubiquitin conjugating enzyme E2 B): TFactS; PMID 17050667
- KIF12 (kinesin family member 12): Pavlidis2021 (sign from the factor's usual mode); PMID 23295773
- CDKN2A (cyclin dependent kinase inhibitor 2A): NTNU curated; PMID 17468517
- PMEPA1 (prostate transmembrane protein, androgen induced 1): ExTRI, GEREDB, NTNU curated; PMID 20889500
- CD44 (CD44 molecule (IN blood group)): TFactS; PMID 10027409, 12782598, 18483247
- AXIN1 (axin 1): NTNU curated; PMID 22761862
- CXCL8 (C-X-C motif chemokine ligand 8): TFactS; PMID 12200448, 16132617
- NOS2 (nitric oxide synthase 2): NTNU curated, TFactS; PMID 11935128, 16849547
- PLAUR (plasminogen activator, urokinase receptor): HTRI, Pavlidis2021 (sign from the factor's usual mode); PMID 19784072
- CCL2 (C-C motif chemokine ligand 2): TFactS; PMID 16003740
- ZBP1 (Z-DNA binding protein 1): NTNU curated; PMID 18490442
- TNFRSF11B (TNF receptor superfamily member 11b): TFactS; PMID 18676739
- GLCE (glucuronic acid epimerase): DoRothEA-A, HTRI, TFactS, TRRUST; PMID 15853773, 22805760
- VCAN (versican): TFactS; PMID 12095419, 15579438, 15668231
- NCAPG (non-SMC condensin I complex subunit G): Pavlidis2021 (sign from the factor's usual mode); PMID 23295773
- MMP1 (matrix metallopeptidase 1): TFactS; PMID 12384519
- FGF18 (fibroblast growth factor 18): NTNU curated, Pavlidis2021, TFactS; PMID 14559787, 17158875
- NOTUM (notum, palmitoleoyl-protein carboxylesterase): Pavlidis2021, TFactS; PMID 15473860, 18429952
- SRSF3 (serine and arginine rich splicing factor 3): TFactS; PMID 18952824
- AXIN2 (axin 2): NTNU curated, Pavlidis2021, TFactS; PMID 11809808, 11809809, 11940574, 12711682, 15473860, 24447505
- MMP7 (matrix metallopeptidase 7): TFactS; PMID 10514384, 11943708, 12200448, 12782598, 12958188, 15457508
- BMP2 (bone morphogenetic protein 2): NTNU curated; PMID 23032104
- INHA (inhibin subunit alpha): TFactS; PMID 12732619, 12861022
- COPS5 (COP9 signalosome subunit 5): NTNU curated, Pavlidis2021; PMID 18593980, 21935931
- VIM (vimentin): NTNU curated, Pavlidis2021, TFactS (sign from the factor's usual mode); PMID 12750294, 22552774, 26947016
- EDN1 (endothelin 1): NTNU curated, Pavlidis2021, TFactS; PMID 15558022, 16291872
- CCN2 (cellular communication network factor 2): Pavlidis2021, TFactS; PMID 12200448, 20571031
- SLC7A11 (solute carrier family 7 member 11): NTNU curated; PMID 23592778
- SGK1 (serum/glucocorticoid regulated kinase 1): TFactS; PMID 12907606
- GAST (gastrin): NTNU curated; PMID 10953028
- ABCD2 (ATP binding cassette subfamily D member 2): NTNU curated; PMID 23437103
- VEGFA (vascular endothelial growth factor A): NTNU curated (sign from the factor's usual mode); PMID 18952601
- E2F1 (E2F transcription factor 1): Pavlidis2021 (sign from the factor's usual mode); PMID 23295773
- SMC2 (structural maintenance of chromosomes 2): NTNU curated (sign from the factor's usual mode); PMID 23095742
- LEP (leptin): NTNU curated; PMID 12861022
- GIP (gastric inhibitory polypeptide): ExTRI, NTNU curated (sign from the factor's usual mode); PMID 19582394
- YAP1 (Yes1 associated transcriptional regulator): NTNU curated; PMID 22337891
- MYC (MYC proto-oncogene, bHLH transcription factor): DoRothEA-A, GEREDB, HTRI, NTNU curated, Pavlidis2021, TFactS; PMID 11973610, 12095419, 12591729, 12799378, 12907606, 15576399, 15579438, 16204248, 17360646, 18852287, 19561604, 19784072 and 7 more
- SP5 (Sp5 transcription factor): TFactS; PMID 16273202, 17090534
- CTNNB1 (catenin beta 1): NTNU curated, TFactS, TRRUST; PMID 14706452, 19347947, 24214913, 24317174
- CCN1 (cellular communication network factor 1): NTNU curated (sign from the factor's usual mode); PMID 22540002
- KIF15 (kinesin family member 15): Pavlidis2021 (sign from the factor's usual mode); PMID 23295773
- NAIP (NLR family apoptosis inhibitory protein): TFactS; PMID 12907606
- GLI2 (GLI family zinc finger 2): TFactS; PMID 19797115
- LEF1 (lymphoid enhancer binding factor 1): NTNU curated, TFactS; PMID 11326276, 15473860, 17335794, 20802155
- MAP3K6 (mitogen-activated protein kinase kinase kinase 6): TFactS; PMID 12907606
- CDX2 (caudal type homeobox 2): ExTRI, NTNU curated, Pavlidis2021; PMID 17468517, 18655789
- TCF7 (transcription factor 7): Pavlidis2021, TFactS; PMID 10489374, 15473860
- AKT2 (AKT serine/threonine kinase 2): NTNU curated, Pavlidis2021; PMID 21636708
- CDX1 (caudal type homeobox 1): ExTRI, NTNU curated, TFactS; PMID 10934025, 11997022, 12446687
- BCL2 (BCL2 apoptosis regulator): NTNU curated, TFactS; PMID 17404573, 23671559
- BCL2L2 (BCL2 like 2): Pavlidis2021, TFactS; PMID 19124064
- BIRC7 (baculoviral IAP repeat containing 7): TFactS; PMID 17660948
- SMAD1 (SMAD family member 1): ExTRI, GEREDB, NTNU curated; PMID 20803090
- STARD7 (StAR related lipid transfer domain containing 7): Pavlidis2021, TRRUST; PMID 19679347, 21622533
- NTSR1 (neurotensin receptor 1): TFactS; PMID 16299383
- EPCAM (epithelial cell adhesion molecule): TFactS; PMID 18006828
- GCG (glucagon): GEREDB (sign from the factor's usual mode); PMID 17245589
- HMGA1 (high mobility group AT-hook 1): Pavlidis2021 (sign from the factor's usual mode); PMID 22961697
- CAPN2 (calpain 2): TFactS; PMID 12907606
- CLDN1 (claudin 1): NTNU curated; PMID 22719836
- SPP1 (secreted phosphoprotein 1): Pavlidis2021; PMID 21772333
- TAGLN (transgelin): GEREDB, TFactS; PMID 19344627
- CCND1 (cyclin D1): ExTRI, NTNU curated, Pavlidis2021; PMID 12235165, 15026412, 15126340, 17108104, 17360646, 17468517, 22005519, 22318732
- ABCB1 (ATP binding cassette subfamily B member 1): NTNU curated, Pavlidis2021, TFactS, TRRUST; PMID 10987283, 12154096, 15592430, 20459685
- PLD1 (phospholipase D1): Pavlidis2021; PMID 20442281
- JUN (Jun proto-oncogene, AP-1 transcription factor subunit): NTNU curated, Pavlidis2021; PMID 16007074, 19671687
- CXCL12 (C-X-C motif chemokine ligand 12): Pavlidis2021 (sign from the factor's usual mode); PMID 23295773
- SOX5 (SRY-box transcription factor 5): Pavlidis2021 (sign from the factor's usual mode); PMID 23295773
- FST (follistatin): TFactS; PMID 15579438, 18948405
- AMHR2 (anti-Mullerian hormone receptor type 2): TFactS; PMID 12724325
- ENC1 (ectodermal-neural cortex 1): TFactS; PMID 11691783
- SKP2 (S-phase kinase associated protein 2): NTNU curated (sign from the factor's usual mode); PMID 19174556
- SMC3 (structural maintenance of chromosomes 3): NTNU curated, TFactS; PMID 12651860
- AKT1 (AKT serine/threonine kinase 1): NTNU curated, TFactS; PMID 15888491, 21720709
- MMP26 (matrix metallopeptidase 26): NTNU curated, TFactS; PMID 11931652, 15006646
- SNAI2 (snail family transcriptional repressor 2): NTNU curated, TRRUST (sign from the factor's usual mode); PMID 19443654, 20128911
- BIRC5 (baculoviral IAP repeat containing 5): NTNU curated, TRRUST; PMID 12885482, 20331626
- TGIF1 (TGFB induced factor homeobox 1): IntAct (sign from the factor's usual mode); PMID 25873176
- SALL4 (spalt like transcription factor 4): ExTRI, GEREDB, NTNU curated; PMID 16899215
- NPNT (nephronectin): GOA; PMID 21335239
- PTGS2 (prostaglandin-endoperoxide synthase 2): NTNU curated, TRRUST; PMID 11396184, 12566320
- CYP26A1 (cytochrome P450 family 26 subfamily A member 1): TFactS; PMID 16885356
- PTTG1 (PTTG1 regulator of sister chromatid separation, securin): TFactS; PMID 15514942, 16705313
- TBXT (T-box transcription factor T): TFactS; PMID 10704849, 10953028, 12032083, 12234972, 14557550, 14575694, 15292219, 15579438, 16139800, 18948405
- APCDD1 (APC down-regulated 1): NTNU curated, TFactS; PMID 12384519
- MYOD1 (myogenic differentiation 1): TFactS; PMID 18948405
- BAMBI (BMP and activin membrane bound inhibitor): TFactS; PMID 12782598, 14660579
- HPGD (15-hydroxyprostaglandin dehydrogenase): NTNU curated (sign from the factor's usual mode); PMID 22082586

Repressed targets (18):
- IHH (Indian hedgehog signaling molecule): NTNU curated; PMID 14770182
- CLDN7 (claudin 7): NTNU curated; PMID 18519685
- IGFBP6 (insulin like growth factor binding protein 6): TFactS; PMID 14737101
- DAPK2 (death associated protein kinase 2): TFactS; PMID 18957423
- CYCS (cytochrome c, somatic): TFactS; PMID 12907606
- CRTC2 (CREB regulated transcription coactivator 2): ExTRI, NTNU curated; PMID 23028378
- HECA (HECA ribonucleoprotein granule regulator): TRRUST; PMID 22100912
- SQSTM1 (sequestosome 1): Pavlidis2021; PMID 23736261
- G6PC1 (glucose-6-phosphatase catalytic subunit 1): ExTRI, NTNU curated; PMID 21901280
- MYBL2 (MYB proto-oncogene like 2): TFactS; PMID 16959035
- MXD1 (MAX dimerization protein 1): TFactS; PMID 12907606
- BACE1 (beta-secretase 1): Pavlidis2021; PMID 25384422
- EGR1 (early growth response 1): NTNU curated; PMID 18798221
- BOK (BCL2 family apoptosis regulator BOK): TFactS; PMID 12907606
- CASP3 (caspase 3): TFactS; PMID 12907606
- CASP7 (caspase 7): TFactS; PMID 12907606
- CD24 (CD24 molecule): NTNU curated; PMID 16532032
- SCN5A (sodium voltage-gated channel alpha subunit 5): Pavlidis2021; PMID 27068063
